PELO (Homo sapiens): relations recorded in Comparative Toxicogenomics Database
This database curates links between chemicals and genes. Its gene-to-gene pairs are inferred by rule, often only because both genes are linked to the same chemical, so the cited papers may not show a direct effect.

PELO has its expression controlled by NOG [PMID 27188386].
PELO is affected by (S)-colchicine [PMID 24211769]; 17beta-estradiol [PMID 20106945, 20660070, 22217510]; Delta(9)-tetrahydrocannabinol [PMID 29691375]; FR900359 [PMID 37730182]; acrylamide [PMID 32763439]; adenine [PMID 24211769]; aflatoxin B1 [PMID 27153756]; all-trans-retinoic acid [PMID 17431108, 21934132, 23724009]; aristolochic acid A [PMID 33212167]; benzene [PMID 19162166]; benzo[a]pyrene [PMID 20106945, 21632981, 22316170]; benzo[e]pyrene [PMID 30157460]; beta-naphthoflavone [PMID 19737606]; bis(2-chloroethyl) sulfide [PMID 12884408]; cadmium atom [PMID 23369406]; cisplatin [PMID 24211769]; cobalt dichloride [PMID 19376846, 20105288, 24386269, 24612858]; copper(II) sulfate [PMID 19549813]; cyclosporin A [PMID 20106945, 25562108, 27989131]; dorsomorphin [PMID 27188386]; doxorubicin [PMID 29803840]; entinostat [PMID 27188386]; ethyl methanesulfonate [PMID 24211769]; etoposide [PMID 24211769]; formaldehyde [PMID 20655997].
PELO is affected by hydroxyurea [PMID 24211769]; ivermectin [PMID 32959892]; lead(0) [PMID 28903495]; mercury dibromide [PMID 27188386]; methapyrilene [PMID 30157460]; mitomycin C [PMID 24211769]; nickel atom [PMID 25583101]; nickel sulfate [PMID 22714537]; norethisterone acetate [PMID 22217510]; p-chloromercuribenzoic acid [PMID 26272509, 27188386]; phenobarbital [PMID 19159669]; phenylmercury acetate [PMID 26272509, 27188386]; progesterone [PMID 20660070]; quercetin [PMID 21632981]; ribonucleotide; sodium arsenite [PMID 30528433]; trichostatin A [PMID 24935251]; urethane [PMID 28818685]; valproic acid [PMID 24383497, 24935251, 27188386, 29154799]; vorinostat [PMID 27188386].